BMS-906024
Homo sapiens, Comparative Toxicogenomics Database, MeSH C000606543

BMS-906024 results in decreased expression of mutant form:
- NOTCH1 (PMID 27148573)
